Organism: Homo sapiens
Source: UniProt family, family

Members (21):
1. ASH1L, EHMT2, EZH1, EZH2, KMT2A, KMT2B, KMT2C, KMT2D, KMT2E, KMT5A, KMT5B, KMT5C, NSD2, NSD3, SETD2, SETD6, SETD7, SETDB1, SMYD3, SUV39H1, SUV39H2

Category: Class V-like SAM-binding methyltransferase superfamily, Histone-lysine methyltransferase